A compound

## Properties
  Formula: C10H16
  Exact mass: 136.1252
  Mol weight: 136.23

## Classification
  Lipids > PR  Prenol lipids > PR01 Isoprenoids > PR0102 C10 isoprenoids (monoterpenes) > PR010209 Menthane monoterpenoids
  Phytochemical compounds > Terpenoids > Monoterpenoids (C10) > Cyclic monoterpenes

This compound is (R)-(-)-alpha-Phellandrene.
KEGG compound C09875

## Cross-references
  CAS: 99-83-2 4221-98-1
  PubChem: 12061
  ChEBI: 301
  LIPIDMAPS: LMPR0102090021
  KNApSAcK: C00003051
  NIKKAJI: J9.340H
